large subunit ribosomal protein L11
KEGG ortholog K02867
Symbol: RP-L11, MRPL11, rplK

Pathways:
* Ribosome (map03010)

Functional classification:
* KEGG Orthology (KO) > Brite Hierarchies > Protein families: genetic information processing > Ribosome
* Ribosome > Ribosomal proteins > Mitochondria/ Chloroplast > Large subunit
* Ribosome > Ribosomal proteins > Bacteria > Large subunit
* Ribosome > Ribosomal proteins > Archaea > Large subunit
* Ribosomal proteins [br01610.html] > Ribosomal proteins in prokaryotes and eukaryotes

Genes in model organisms:
* Homo sapiens (human): MRPL11
* Mus musculus (house mouse): Mrpl11
* Drosophila melanogaster (fruit fly): mRpL11
* Caenorhabditis elegans (nematode): mrpl-11
* Saccharomyces cerevisiae (budding yeast): MRPL19
* Arabidopsis thaliana (thale cress): PRPL11, MRPL11, AT5G51610
* Escherichia coli K-12 MG1655: rplK
* Bacillus subtilis subsp. subtilis 168: rplK
* Rattus norvegicus (rat): Mrpl11
* Danio rerio (zebrafish): mrpl11
* Schizosaccharomyces pombe (fission yeast): mrpl19
* Oryza sativa japonica (Japanese rice): 4331442, 4348843
* Mycobacterium tuberculosis H37Rv: rplK
* Pseudomonas aeruginosa PAO1: rplK
* Synechocystis sp. PCC 6803: rpl11

Cross-references:
* COG: COG0080
* GO: 0005762 0022625

References:
* Lee D et al. The structure of free L11 and functional dynamics of L11 in free, L11-rRNA(58 nt) binary and L11-rRNA(58 nt)-thiostrepton ternary complexes. J Mol Biol 367:1007-22 (2007) doi:10.1016/j.jmb.2007.01.013
* Post LE et al. Nucleotide sequence of the ribosomal protein gene cluster adjacent to the gene for RNA polymerase subunit beta in Escherichia coli. Proc Natl Acad Sci U S A 76:1697-701 (1979) PMID:377281
